furylacryloylalanylarginine
Homo sapiens, Comparative Toxicogenomics Database, MeSH C028060

Interactions in context:
- 2-mercaptomethyl-3-guanidinoethylthiopropionic acid inhibits the reaction [[PRL co-treated with furylacryloylalanylarginine co-treated with Testosterone] results in increased abundance of Nitric Oxide] (PMID 21688280)
- [PRL co-treated with furylacryloylalanylarginine co-treated with Testosterone] results in increased abundance of Nitric Oxide (PMID 21688280)
- [PRL co-treated with furylacryloylalanylarginine] results in increased abundance of Nitric Oxide (PMID 21688280)
